ITPRID2 (sperm specific antigen 2)
Signalling relations curated in SPIKE. Organism: Homo sapiens.

- Interacts with: YWHAG (Y2H) [PMID 20936779]; YWHAE (Y2H) [PMID 20936779]; YWHAZ (Y2H) [PMID 20936779]; LUC7L2 (IP) [PMID 16169070]